CDCA7L: innate immunity interactions
Curated in InnateDB. Organism: Homo sapiens.

BYSL interacts with CDCA7L (physical association). two hybrid, PMID 25416956
CDCA7L interacts with ELAVL1 (physical association; CDCA7L rna). anti bait coimmunoprecipitation, epithelial cell, cervical cancer cell line, PMID 19322201